RHEA:29143: a ubiquinol + nitrate + 2 H(+)(in) = a ubiquinone + nitrite + H2O + 2 H(+)(out)

Left side:
- a ubiquinol: POLYMER:9566; formula C9H12O4(C5H8)n, charge (0)(0)n; polymer of CHEBI:17976
- nitrate: CHEBI:17632; formula NO3, charge -1; SMILES O=[N+]([O-])[O-]
- 2 x H(+) [hydron] (inside): CHEBI:15378; formula H, charge 1; SMILES [H+]
Right side:
- a ubiquinone: POLYMER:9565; formula C9H10O4(C5H8)n, charge (0)(0)n; polymer of CHEBI:16389
- nitrite: CHEBI:16301; formula NO2, charge -1; SMILES O=N[O-]
- H2O [water]: CHEBI:15377; formula H2O, charge 0; SMILES O
- 2 x H(+) [hydron] (outside): CHEBI:15378; formula H, charge 1; SMILES [H+]
Status: approved, transport across a membrane, chemically balanced.

Literature: PMID:58794
